PSMD3 (Homo sapiens): relations recorded in Comparative Toxicogenomics Database
This database curates links between chemicals and genes. Its gene-to-gene pairs are inferred by rule, often only because both genes are linked to the same chemical, so the cited papers may not show a direct effect.

PSMD3 has its state changed by ABCC1 [PMID 12018890, 23052202, 26598702]; AQP9 [PMID 15336539, 16968895, 19100828, 23563754, 25953102, 26598702]; CSF3 [PMID 22940758, 26598702]; SLC2A1 [PMID 17064664, 26598702].
PSMD3 is affected by Aflatoxin B2 alpha [PMID 30157460]; Arsenic Trioxide [PMID 26598702, 29633893]; Bisphenol B [PMID 34186270]; CD437 [PMID 12958071]; CGP 52608 [PMID 28238834]; FR900359 [PMID 37730182]; Lactic Acid [PMID 30851411]; N(alpha)-methyl-L-tryptophan [PMID 31054353]; N-benzyloxycarbonyl-L-leucyl-L-leucyl-L-leucinal [PMID 31806706]; aristolochic acid A [PMID 33212167]; benzo[a]pyrene [PMID 30157460]; benzo[e]pyrene [PMID 30157460]; bisphenol A [PMID 29275510]; bisphenol F [PMID 34186270]; cobalt dichloride [PMID 19376846, 24386269, 24612858]; cyclosporin A [PMID 20106945, 25562108, 27989131]; diazinon [PMID 22964155]; hydralazine [PMID 17183730]; hydroquinone O-beta-D-glucopyranoside [PMID 17103032]; ivermectin [PMID 32959892]; kojic acid [PMID 16595896]; methapyrilene [PMID 30157460]; ribonucleotide; sodium arsenite [PMID 29361514, 34032870]; valproic acid [PMID 17183730, 23179753, 25979313, 37505509].
PSMD3 is in a complex with RORA.